Isodehydrocostus lactone
KEGG compound C17913

[Properties]
* Formula: C15H18O2
* Exact mass: 230.1307
* Mol weight: 230.3022

[Cross-references]
* PubChem: 96024136
* ChEBI: 81376
* KNApSAcK: C00020714
